Left side:
- 3-phenylpropanoate [3-phenylpropionate]: CHEBI:51057; formula C9H9O2, charge -1; SMILES O=C([O-])CCc1ccccc1
- S-adenosyl-L-methionine [S-adenosyl-L-methionine zwitterion]: CHEBI:59789; formula C15H23N6O5S, charge 1; SMILES C[S+](CC[C@H]([NH3+])C(=O)[O-])C[C@H]1O[C@@H](n2cnc3c(N)ncnc32)[C@H](O)[C@@H]1O
Right side:
- 3-phenylpropanoic acid methyl ester [methyl 3-phenylpropanoate]: CHEBI:89875; formula C10H12O2, charge 0; SMILES COC(=O)CCc1ccccc1
- S-adenosyl-L-homocysteine [S-adenosyl-L-homocysteine zwitterion]: CHEBI:57856; formula C14H20N6O5S, charge 0; SMILES Nc1ncnc2c1ncn2[C@@H]1O[C@H](CSCC[C@H]([NH3+])C(=O)[O-])[C@@H](O)[C@H]1O
Reaction SMILES (left to right): O=C([O-])CCC1=CC=CC=C1.C[S+](CC[C@H]([NH3+])C(=O)[O-])C[C@H]1O[C@@H](N2C=NC3=C2N=CN=C3N)[C@H](O)[C@@H]1O>>COC(=O)CCC1=CC=CC=C1.NC1=NC=NC2=C1N=CN2[C@@H]1O[C@H](CSCC[C@H]([NH3+])C(=O)[O-])[C@@H](O)[C@H]1O
Status: approved, chemically balanced.

Literature: PMID:17951447

These participants make up RHEA:74875: 3-phenylpropanoate + S-adenosyl-L-methionine = 3-phenylpropanoic acid methyl ester + S-adenosyl-L-homocysteine
